Network: Scrapie conformation PrPSc to PRNP-PI3K-NOX2 signaling pathway
KEGG network element N01205, Homo sapiens
Type: Variant

[Definition]
PRNP* -> CAV -> FYN -> PI3K -> PRKCD -> NOX2 -> ROS

[Steps]
1) PRNP* activates CAV (CAV1, CAV2, CAV3).
2) CAV activates FYN.
3) FYN activates PI3K (PIK3CA, PIK3CB, PIK3CD).
4) PI3K activates PRKCD.
5) PRKCD activates NOX2 ((CYBB+CYBA+NCF4+NCF1+NCF2+(RAC1, RAC2)).
6) NOX2 leads to ROS (Hydrogen peroxide, Superoxide).

[Variants]
  5621v1 (PRNP*)  PRNP scrapie conformation

[Metabolites]
  Hydrogen peroxide (C00027)
  Superoxide (C00704)

[Genes]
  PRNP; prion protein (GeneID 5621)
  CAV1; caveolin 1 (GeneID 857)
  CAV2; caveolin 2 (GeneID 858)
  CAV3; caveolin 3 (GeneID 859)
  FYN; FYN proto-oncogene, Src family tyrosine kinase (GeneID 2534)
  PIK3CA; phosphatidylinositol-4,5-bisphosphate 3-kinase catalytic subunit alpha (GeneID 5290)
  PIK3CB; phosphatidylinositol-4,5-bisphosphate 3-kinase catalytic subunit beta (GeneID 5291)
  PIK3CD; phosphatidylinositol-4,5-bisphosphate 3-kinase catalytic subunit delta (GeneID 5293)
  PRKCD; protein kinase C delta (GeneID 5580)
  CYBB; cytochrome b-245 beta chain (GeneID 1536)
  CYBA; cytochrome b-245 alpha chain (GeneID 1535)
  NCF4; neutrophil cytosolic factor 4 (GeneID 4689)
  NCF1; neutrophil cytosolic factor 1 (GeneID 653361)
  NCF2; neutrophil cytosolic factor 2 (GeneID 4688)
  RAC1; Rac family small GTPase 1 (GeneID 5879)
  RAC2; Rac family small GTPase 2 (GeneID 5880)

[Network maps]
  Prion disease (nt06465)

[Pathways]
  Prion disease (hsa05020)

[Diseases]
  Prion disease (H00061)

[References]
  Schneider B et al. Understanding the neurospecificity of Prion protein signaling. Front Biosci (Landmark Ed) 16:169-86 (2011) doi:10.2741/3682
  Hirsch TZ et al. PrP(C) signalling in neurons: from basics to clinical challenges. Biochimie 104:2-11 (2014) doi:10.1016/j.biochi.2014.06.009
  Marella M et al. Pathological prion protein exposure switches on neuronal mitogen-activated protein kinase pathway resulting in microglia recruitment. J Biol Chem 280:1529-34 (2005) doi:10.1074/jbc.M410966200
  Didonna A. Prion protein and its role in signal transduction. Cell Mol Biol Lett 18:209-30 (2013) doi:10.2478/s11658-013-0085-0
